Relations of Homo sapiens PAK6 in INOH, through Pathway Commons
These relations were computed from reaction records, so a cited paper may support only one of the underlying steps. Where INOH names a whole class, such as kinases, every member is listed, tested or not.

PAK6 changes the state of AKT1 [PMID 13678960, 15996891, 16303314]; AKT2 [PMID 13678960, 15996891, 16303314]; AKT3 [PMID 13678960, 15996891, 16303314].
PAK6 controls phosphorylation of AKT1 [PMID 15996891, 16303314]; AKT2 [PMID 15996891, 16303314]; AKT3 [PMID 15996891, 16303314].